glis3 (ZFIN:ZDB-GENE-070112-2232)
Organism: Danio rerio
Type: Gene Ontology causal activity model

Annotated activities:
- glis3 acts causally upstream of or within type B pancreatic cell development [mutant phenotype: PMID 26963759]
- glis3 acts causally upstream of or within glucose homeostasis [mutant phenotype: PMID 26963759]
- glis3 acts causally upstream of or within pancreas regeneration [mutant phenotype: PMID 26963759]